Organism: Escherichia coli K-12
EC: 6.1.1.15
Copies in the complex: 2

Function
Involved in nucleotide binding. Catalyzes the attachment of proline to tRNA(Pro) in a two-step reaction:proline is first activated by ATP to form Pro- AMP and then transferred to the acceptor end of tRNA(Pro). As ProRS can inadvertently accommodate and process non-cognate amino acids such as alanine and cysteine, to avoid such errors it has two additional distinct editing activities against alanine. One activity is designated as 'pretransfer' editing and involves the tRNA(Pro)-independent hydrolysis of activated Ala-AMP. The other activity is designated 'posttransfer' editing and involves deacylation of mischarged Ala-tRNA(Pro). Misacylated Cys-tRNA(Pro) is not edited by ProRS, but instead may be edited in trans by ybaK.

Reactions catalysed
L-Proline + Adenosine triphosphate + Hydrogen Ion + tRNA(Pro) => Adenosine monophosphate + Pyrophosphate + L-Prolyl-tRNA(Pro)

Enzyme or complex: prolyl-tRNA synthetase (Prolyl-tRNA synthetase, proS, UniProt P16659)